Glyoxylate and dicarboxylate metabolism in Pseudomonas aeruginosa PAO1
Subsystem of Published model iMO1056, a genome-scale metabolic model of Pseudomonas aeruginosa PAO1. It holds 1 reaction and 15 genes.
The model file names no subsystems; reactions are grouped by the subsystem or pathway that their identifiers have in BiGG, VMH, KEGG or MetaCyc, so a group may be only a fragment of its pathway.

reaction | equation | compartment | EC | gene rule | PMID
GLYO1: glycine oxidase | Glycine + H2O + O2 -> Glyoxylate + Hydrogen peroxide + Ammonium | cytosol | 1.4.3.19, 1.4.3.3 | PA1267 or PA1567 or PA5145 or PA2776 or PA0534 or PA1489 or PA1918 or PA3456 or PA5309 or PA4548 or PA1028 or PA1565 or PA3424 or dauA or hcnC | -